Methionine Metabolism in Lactococcus lactis subsp. cremoris MG1363
Subsystem of iNF517, a genome-scale metabolic model of Lactococcus lactis subsp. cremoris MG1363. It holds 7 reactions and 5 genes.

1. Methanethiol diffusion
   Methanethiol [extracellular space] <=> Methanethiol [cytosol]

2. S-adenosylhomocysteine nucleosidase, EC 3.2.2.9
   S-Adenosyl-L-homocysteine + H2O => Adenine + S-Ribosyl-L-homocysteine  (cytosol)
   Genes: LLMG_RS10345

3. Methionine transaminase, EC 2.6.1.57, 2.6.1.5
   4-Methylthio-2-oxobutanoate + L-Glutamate <=> 2-Oxoglutarate + H+ + L-Methionine  (cytosol)
   Genes: LLMG_RS00370

4. Methionine g lyase, EC 4.4.1.11
   H2O + L-Methionine => 2-Oxobutanoate + Methanethiol + Ammonium  (cytosol)
   Genes: LLMG_RS08915

5. 5 methyltetrahydropteroyltriglutamate homocysteine S methyltransferase, EC 2.1.1.14
   L-Homocysteine + 5 Methyltetrahydropteroyltri L glutamate C25H36N8O12 => Tetrahydropteroyltri L glutamate C24H34N8O12 + L-Methionine  (cytosol)
   Genes: LLMG_RS06190

6. O-succinylhomoserine lyase (L-cysteine), EC 2.5.1.48
   L-Cysteine + O-Succinyl-L-homoserine => L-Cystathionine + H+ + Succinate  (cytosol)
   Genes: LLMG_RS10955

7. Metb1 (rev), EC 2.5.1.48
   O Acetyl L homoserine + L-Cysteine => Acetate + L-Cystathionine + H+  (cytosol)
   Genes: LLMG_RS10955

Genes: LLMG_RS10345, LLMG_RS00370, LLMG_RS08915, LLMG_RS06190, LLMG_RS10955